GEMIN5
Organism: Homo sapiens

Complexes listed under this subunit:
GEMIN5 x2 [PDB; PDB:5h1k, PDB:6rnq, PDB:5h3s, PDB:7xdt, PDB:6rns, PDB:5h3u, PDB:5h3t]